Curated chemical-gene interactions, Comparative Toxicogenomics Database
Organism: Rodentia

Interactions in context:
- the compound inhibits the reaction [Dronabinol results in increased expression of OPRD1 mRNA] (PMID 9771917)

Compound: Pertussis Toxin (MeSH D037342)
